Disease: Helicobacter pylori infection
KEGG disease H00320
Category: Bacterial infectious disease

Helicobacter pylori (HP) is a gram-negative pathogenic bacterium that specifically colonizes in the gastric epithelium and causes chronic gastritis, peptic ulcer disease, and/or gastric malignancies. Persistent infection can cause inflammation and gastritis that may lead to carcinogenesis. Transmission is still not entirely clarified, but human-to-human spread through oral-oral or fecal-oral route is thought to be the most plausible. The prevalence of HP infection varies between different geographical regions; generally, the prevalence is about 30% in developed and up to 80% in developing countries. Although HP may sometimes be eradicated by antibiotics given for other infections, infection usually persists life-long unless specific combination antibiotic therapy is taken.

## Pathogens
* Module
* M00564  Helicobacter pylori pathogenicity signature, cagA pathogenicity island

## Drugs
* Omeprazole magnesium
* Lansoprazole
* Rabeprazole sodium
* Esomeprazole magnesium
* Esomeprazole magnesium dihydrate
* Vonoprazan fumarate
* Omeprazole, clarithromycin and amoxicillin
* Amoxicillin hydrate, clarithromycin and lansoprazole
* Bismuth subcitrate, tetracycline and metronidazole
* Vonoprazan, amoxicillin and clarithromycin
* Omeprazole magnesium, amoxicillin and rifabutin
* Amoxicillin
* Clarithromycin
* Vonoprazan and amoxicillin

## Disease pathway maps
* Epithelial cell signaling in Helicobacter pylori infection (hsa05120)

## Classification
* Human diseases in ICD-11 classification > 13 Diseases of the digestive system > Diseases of the stomach or the duodenum > Diseases of duodenum > DA51  Duodenitis
* Human diseases in ICD-11 classification > 13 Diseases of the digestive system > Diseases of the stomach or the duodenum > Ulcer of stomach or duodenum > DA60  Gastric ulcer
* Human diseases in ICD-11 classification > 13 Diseases of the digestive system > Diseases of the stomach or the duodenum > Ulcer of stomach or duodenum > DA62  Anastomotic ulcer
* Human diseases in ICD-11 classification > 13 Diseases of the digestive system > Diseases of the stomach or the duodenum > Ulcer of stomach or duodenum > DA63  Duodenal ulcer
* Genome-based classification of infectious diseases > Bacterial infections > Infections caused by epsilon proteobacteria

## Cross-references
* ICD-11: DA51.0 DA60.1 DA62.1 DA63.1
* MeSH: D016481

## References
* Albaker WI. Helicobacter pylori infection and its relationship to metabolic syndrome: is it a myth or fact? Saudi J Gastroenterol 17:165-9 (2011) doi:10.4103/1319-3767.80377
* Goh KL et al. Epidemiology of Helicobacter pylori infection and public health implications. Helicobacter 16 Suppl 1:1-9 (2011) doi:10.1111/j.1523-5378.2011.00874.x
* Kabir S. The current status of Helicobacter pylori vaccines: a review. Helicobacter 12:89-102 (2007) doi:10.1111/j.1523-5378.2007.00478.x
* Moss SF and Sood S. Helicobacter pylori. Curr Opin Infect Dis 16:445-51 (2003) doi:10.1097/01.qco.0000092816.64370.e2
